Delayed osteoarthritis (OA) progression by exosomes derived from cartilage and other sources
Decoding the therapeutic potential of extracellular vesicles in osteoarthritis: from biomolecular composition to clinical translation. Wenjing Cheng, et al. Int J Surg. 2025 Dec;111(12). PMC12695218, F3

Mechanisms of delayed osteoarthritis (OA) progression by exosomes derived from cartilage and other sources. (A) Exosomes secreted by normal cartilage promote M1-to-M2 macrophage polarization and enhance cartilage formation. In contrast, exosomes produced by osteoarthritic chondrocytes stimulate the generation of inflammatory vesicles and factors that exacerbate arthritis and contribute to cartilage calcification. (B) Exosomes secreted by fibroblast-like synoviocytes overexpressing miR-146a also facilitate M1-to-M2 polarization. Additionally, these exosomes downregulate TRAF6, inhibit the NF-κB signaling pathway, and prevent chondrocyte apoptosis. Exosomes released by osteoarthritic fibroblast-like synoviocytes regulate glycolysis through transcriptional mechanisms and mediate a model of chondrocyte arthritis induced by M1 macrophages. (C) MiR-26a-5p-enriched exosomes secreted by M2 macrophages alleviate motility abnormalities and enhance lymphatic drainage via TLR3 and COL10A1 signaling. Administration of digoxin suppresses M1 secretion of miR-146b-5p/Usp3 and Sox5, thereby mitigating arthritis. (D) Platelet-derived exosomes promote chondrocyte proliferation and migration while alleviating arthritis. Created with Biorender

Automatic matches of the figure's words to Homo sapiens gene names (unchecked): TLR3, COL10A1, USP3, SOX5, TRAF6
